A compound

Properties
  Formula: C19H24O4
  Exact mass: 316.1675
  Mol weight: 316.3915

Name of this compound: Bisphenol A bis(2-hydroxyethyl)ether
KEGG compound C14347
Also called: Bisphenol A ethoxylate; 2,2-Bis[4-(2-hydroxyethoxy)phenyl]propane

Cross-references
  CAS: 901-44-0
  PubChem: 17395347
  ChEBI: 34577
  NIKKAJI: J39.702D
